prostatic intraepithelial neoplasia
Key event 2136, AOP-Wiki

Level of organisation: Tissue
Upstream events: Alterations, Cellular proliferation / hyperplasia; Inflamatory events in light-exposed tissues
Downstream events: Prostate cancer

Part of:
- Androgen receptor activation leading to prostate cancer (AOP 495, as key event)